Organism: Mus musculus
Source: CORUM 5.0

Subunits:
1. Adra1a
2. Adra1b

Complex: Adra1a-Adra1b complex